(2S,8R-AlaLys)1 (Gal)1 (GalNAc)1 (Glc)1 (GlcA)1 (*)2
KEGG glycan G11361

## Properties
  Composition: (2S,8R-AlaLys)1 (Gal)1 (GalNAc)1 (Glc)1 (GlcA)1 (*)2

## Comment
  2S,8R-AlaLys: N(e)-[(R)-1-carboxyethyl]-L-lysine
